Causal activity model. Organism: Danio rerio.

1. activity of fbxo32 [mutant phenotype: PMID 41511973]
   is causally upstream of or within muscle atrophy [mutant phenotype: PMID 41511973]

Gene products: fbxo32

Model: Sarcopenia regulation enabled by fbxo32 Drer